Organism: Pseudomonas aeruginosa PAO1
Location: Cytoplasmic Membrane
General function: cytolysis

Protein: conserved hypothetical protein (PA4833)